Curated chemical-gene interactions, Comparative Toxicogenomics Database (part 3 of 20)
Organism: Homo sapiens

- the compound promotes the reaction [RORA protein binds to CACNA1A gene] (PMID 28238834)
- the compound promotes the reaction [RORA protein binds to CACNA1B gene] (PMID 28238834)
- the compound promotes the reaction [RORA protein binds to CACNA1C gene] (PMID 28238834)
- the compound promotes the reaction [RORA protein binds to CACNA1E gene] (PMID 28238834)
- the compound promotes the reaction [RORA protein binds to CACNA1G gene] (PMID 28238834)
- the compound promotes the reaction [RORA protein binds to CACNA1S gene] (PMID 28238834)
- the compound promotes the reaction [RORA protein binds to CACNA2D3 gene] (PMID 28238834)
- the compound promotes the reaction [RORA protein binds to CACNB1 gene] (PMID 28238834)
- the compound promotes the reaction [RORA protein binds to CACNB2 gene] (PMID 28238834)
- the compound promotes the reaction [RORA protein binds to CACNB4 gene] (PMID 28238834)
- the compound promotes the reaction [RORA protein binds to CACNG3 gene] (PMID 28238834)
- the compound promotes the reaction [RORA protein binds to CACNG5 gene] (PMID 28238834)
- the compound promotes the reaction [RORA protein binds to CACNG6 gene] (PMID 28238834)
- the compound promotes the reaction [RORA protein binds to CACNG7 gene] (PMID 28238834)
- the compound promotes the reaction [RORA protein binds to CACNG8 gene] (PMID 28238834)
- the compound promotes the reaction [RORA protein binds to CACYBP gene] (PMID 28238834)
- the compound promotes the reaction [RORA protein binds to CAD gene] (PMID 28238834)
- the compound promotes the reaction [RORA protein binds to CAGE1 gene] (PMID 28238834)
- the compound promotes the reaction [RORA protein binds to CALB1 gene] (PMID 28238834)
- the compound promotes the reaction [RORA protein binds to CALB2 gene] (PMID 28238834)
- the compound promotes the reaction [RORA protein binds to CALCOCO1 gene] (PMID 28238834)
- the compound promotes the reaction [RORA protein binds to CALCRL gene] (PMID 28238834)
- the compound promotes the reaction [RORA protein binds to CALD1 gene] (PMID 28238834)
- the compound promotes the reaction [RORA protein binds to CALM2 gene] (PMID 28238834)
- the compound promotes the reaction [RORA protein binds to CALU gene] (PMID 28238834)
- the compound promotes the reaction [RORA protein binds to CAMK1 gene] (PMID 28238834)
- the compound promotes the reaction [RORA protein binds to CAMK1G gene] (PMID 28238834)
- the compound promotes the reaction [RORA protein binds to CAMK2D gene] (PMID 28238834)
- the compound promotes the reaction [RORA protein binds to CAMK2N2 gene] (PMID 28238834)
- the compound promotes the reaction [RORA protein binds to CAMTA1 gene] (PMID 28238834)
- the compound promotes the reaction [RORA protein binds to CAMTA2 gene] (PMID 28238834)
- the compound promotes the reaction [RORA protein binds to CAND1 gene] (PMID 28238834)
- the compound promotes the reaction [RORA protein binds to CAND2 gene] (PMID 28238834)
- the compound promotes the reaction [RORA protein binds to CAPG gene] (PMID 28238834)
- the compound promotes the reaction [RORA protein binds to CAPN13 gene] (PMID 28238834)
- the compound promotes the reaction [RORA protein binds to CAPN3 gene] (PMID 28238834)
- the compound promotes the reaction [RORA protein binds to CAPN5 gene] (PMID 28238834)
- the compound promotes the reaction [RORA protein binds to CAPN6 gene] (PMID 28238834)
- the compound promotes the reaction [RORA protein binds to CAPN7 gene] (PMID 28238834)
- the compound promotes the reaction [RORA protein binds to CAPS2 gene] (PMID 28238834)
- the compound promotes the reaction [RORA protein binds to CAPZA3 gene] (PMID 28238834)
- the compound promotes the reaction [RORA protein binds to CAPZB gene] (PMID 28238834)
- the compound promotes the reaction [RORA protein binds to CARD10 gene] (PMID 28238834)
- the compound promotes the reaction [RORA protein binds to CARD11 gene] (PMID 28238834)
- the compound promotes the reaction [RORA protein binds to CARD14 gene] (PMID 28238834)
- the compound promotes the reaction [RORA protein binds to CARD17P gene] (PMID 28238834)
- the compound promotes the reaction [RORA protein binds to CARD8 gene] (PMID 28238834)
- the compound promotes the reaction [RORA protein binds to CARF gene] (PMID 28238834)
- the compound promotes the reaction [RORA protein binds to CARM1 gene] (PMID 28238834)
- the compound promotes the reaction [RORA protein binds to CART gene] (PMID 28238834)
- the compound promotes the reaction [RORA protein binds to CART1 gene] (PMID 28238834)
- the compound promotes the reaction [RORA protein binds to CASP1 gene] (PMID 28238834)
- the compound promotes the reaction [RORA protein binds to CASP10 gene] (PMID 28238834)
- the compound promotes the reaction [RORA protein binds to CASP14 gene] (PMID 28238834)
- the compound promotes the reaction [RORA protein binds to CASP2 gene] (PMID 28238834)
- the compound promotes the reaction [RORA protein binds to CASP3 gene] (PMID 28238834)
- the compound promotes the reaction [RORA protein binds to CASP9 gene] (PMID 28238834)
- the compound promotes the reaction [RORA protein binds to CASQ1 gene] (PMID 28238834)
- the compound promotes the reaction [RORA protein binds to CASQ2 gene] (PMID 28238834)
- the compound promotes the reaction [RORA protein binds to CASR gene] (PMID 28238834)
- the compound promotes the reaction [RORA protein binds to CAST gene] (PMID 28238834)
- the compound promotes the reaction [RORA protein binds to CATSPER1 gene] (PMID 28238834)
- the compound promotes the reaction [RORA protein binds to CATSPER3 gene] (PMID 28238834)
- the compound promotes the reaction [RORA protein binds to CAV1 gene] (PMID 28238834)
- the compound promotes the reaction [RORA protein binds to CAV3 gene] (PMID 28238834)
- the compound promotes the reaction [RORA protein binds to CBL gene] (PMID 28238834)
- the compound promotes the reaction [RORA protein binds to CBLIF gene] (PMID 28238834)
- the compound promotes the reaction [RORA protein binds to CBLL1 gene] (PMID 28238834)
- the compound promotes the reaction [RORA protein binds to CBLL2 gene] (PMID 28238834)
- the compound promotes the reaction [RORA protein binds to CBLN1 gene] (PMID 28238834)
- the compound promotes the reaction [RORA protein binds to CBLN4 gene] (PMID 28238834)
- the compound promotes the reaction [RORA protein binds to CBR1 gene] (PMID 28238834)
- the compound promotes the reaction [RORA protein binds to CBX1 gene] (PMID 28238834)
- the compound promotes the reaction [RORA protein binds to CBX2 gene] (PMID 28238834)
- the compound promotes the reaction [RORA protein binds to CBX3 gene] (PMID 28238834)
- the compound promotes the reaction [RORA protein binds to CBX7 gene] (PMID 28238834)
- the compound promotes the reaction [RORA protein binds to CBY2 gene] (PMID 28238834)
- the compound promotes the reaction [RORA protein binds to CC2D1B gene] (PMID 28238834)
- the compound promotes the reaction [RORA protein binds to CCBE1 gene] (PMID 28238834)
- the compound promotes the reaction [RORA protein binds to CCDC102B gene] (PMID 28238834)
- the compound promotes the reaction [RORA protein binds to CCDC110 gene] (PMID 28238834)
- the compound promotes the reaction [RORA protein binds to CCDC120 gene] (PMID 28238834)
- the compound promotes the reaction [RORA protein binds to CCDC125 gene] (PMID 28238834)
- the compound promotes the reaction [RORA protein binds to CCDC136 gene] (PMID 28238834)
- the compound promotes the reaction [RORA protein binds to CCDC15 gene] (PMID 28238834)
- the compound promotes the reaction [RORA protein binds to CCDC18 gene] (PMID 28238834)
- the compound promotes the reaction [RORA protein binds to CCDC26 gene] (PMID 28238834)
- the compound promotes the reaction [RORA protein binds to CCDC28A gene] (PMID 28238834)
- the compound promotes the reaction [RORA protein binds to CCDC3 gene] (PMID 28238834)
- the compound promotes the reaction [RORA protein binds to CCDC32 gene] (PMID 28238834)
- the compound promotes the reaction [RORA protein binds to CCDC42 gene] (PMID 28238834)
- the compound promotes the reaction [RORA protein binds to CCDC47 gene] (PMID 28238834)
- the compound promotes the reaction [RORA protein binds to CCDC51 gene] (PMID 28238834)
- the compound promotes the reaction [RORA protein binds to CCDC53 gene] (PMID 28238834)
- the compound promotes the reaction [RORA protein binds to CCDC56 gene] (PMID 28238834)
- the compound promotes the reaction [RORA protein binds to CCDC60 gene] (PMID 28238834)
- the compound promotes the reaction [RORA protein binds to CCDC63 gene] (PMID 28238834)
- the compound promotes the reaction [RORA protein binds to CCDC68 gene] (PMID 28238834)
- the compound promotes the reaction [RORA protein binds to CCDC7 gene] (PMID 28238834)
- the compound promotes the reaction [RORA protein binds to CCDC71 gene] (PMID 28238834)
- the compound promotes the reaction [RORA protein binds to CCDC73 gene] (PMID 28238834)
- the compound promotes the reaction [RORA protein binds to CCDC80 gene] (PMID 28238834)
- the compound promotes the reaction [RORA protein binds to CCDC81 gene] (PMID 28238834)
- the compound promotes the reaction [RORA protein binds to CCDC85A gene] (PMID 28238834)
- the compound promotes the reaction [RORA protein binds to CCDC89 gene] (PMID 28238834)
- the compound promotes the reaction [RORA protein binds to CCDC92 gene] (PMID 28238834)
- the compound promotes the reaction [RORA protein binds to CCDC93 gene] (PMID 28238834)
- the compound promotes the reaction [RORA protein binds to CCHCR1 gene] (PMID 28238834)
- the compound promotes the reaction [RORA protein binds to CCK gene] (PMID 28238834)
- the compound promotes the reaction [RORA protein binds to CCL1 gene] (PMID 28238834)
- the compound promotes the reaction [RORA protein binds to CCL11 gene] (PMID 28238834)
- the compound promotes the reaction [RORA protein binds to CCL14 gene] (PMID 28238834)
- the compound promotes the reaction [RORA protein binds to CCL16 gene] (PMID 28238834)
- the compound promotes the reaction [RORA protein binds to CCL17 gene] (PMID 28238834)
- the compound promotes the reaction [RORA protein binds to CCL2 gene] (PMID 28238834)
- the compound promotes the reaction [RORA protein binds to CCL23 gene] (PMID 28238834)
- the compound promotes the reaction [RORA protein binds to CCL27 gene] (PMID 28238834)
- the compound promotes the reaction [RORA protein binds to CCL3 gene] (PMID 28238834)
- the compound promotes the reaction [RORA protein binds to CCL4L1 gene] (PMID 28238834)
- the compound promotes the reaction [RORA protein binds to CCL4L2 gene] (PMID 28238834)
- the compound promotes the reaction [RORA protein binds to CCL7 gene] (PMID 28238834)
- the compound promotes the reaction [RORA protein binds to CCL8 gene] (PMID 28238834)
- the compound promotes the reaction [RORA protein binds to CCN2 gene] (PMID 28238834)
- the compound promotes the reaction [RORA protein binds to CCN3 gene] (PMID 28238834)
- the compound promotes the reaction [RORA protein binds to CCN6 gene] (PMID 28238834)
- the compound promotes the reaction [RORA protein binds to CCNB3 gene] (PMID 28238834)
- the compound promotes the reaction [RORA protein binds to CCND3 gene] (PMID 28238834)
- the compound promotes the reaction [RORA protein binds to CCNE1 gene] (PMID 28238834)
- the compound promotes the reaction [RORA protein binds to CCNF gene] (PMID 28238834)
- the compound promotes the reaction [RORA protein binds to CCNG1 gene] (PMID 28238834)
- the compound promotes the reaction [RORA protein binds to CCNG2 gene] (PMID 28238834)
- the compound promotes the reaction [RORA protein binds to CCNH gene] (PMID 28238834)
- the compound promotes the reaction [RORA protein binds to CCNJ gene] (PMID 28238834)
- the compound promotes the reaction [RORA protein binds to CCNK gene] (PMID 28238834)
- the compound promotes the reaction [RORA protein binds to CCNL1 gene] (PMID 28238834)
- the compound promotes the reaction [RORA protein binds to CCNL2 gene] (PMID 28238834)
- the compound promotes the reaction [RORA protein binds to CCNP gene] (PMID 28238834)
- the compound promotes the reaction [RORA protein binds to CCPG1 gene] (PMID 28238834)
- the compound promotes the reaction [RORA protein binds to CCR1 gene] (PMID 28238834)
- the compound promotes the reaction [RORA protein binds to CCR3 gene] (PMID 28238834)
- the compound promotes the reaction [RORA protein binds to CCR4 gene] (PMID 28238834)
- the compound promotes the reaction [RORA protein binds to CCR5 gene] (PMID 28238834)
- the compound promotes the reaction [RORA protein binds to CCR8 gene] (PMID 28238834)
- the compound promotes the reaction [RORA protein binds to CCRL2 gene] (PMID 28238834)
- the compound promotes the reaction [RORA protein binds to CCS gene] (PMID 28238834)
- the compound promotes the reaction [RORA protein binds to CCT4 gene] (PMID 28238834)
- the compound promotes the reaction [RORA protein binds to CCT7 gene] (PMID 28238834)
- the compound promotes the reaction [RORA protein binds to CCT8 gene] (PMID 28238834)
- the compound promotes the reaction [RORA protein binds to CD101 gene] (PMID 28238834)
- the compound promotes the reaction [RORA protein binds to CD109 gene] (PMID 28238834)
- the compound promotes the reaction [RORA protein binds to CD14 gene] (PMID 28238834)
- the compound promotes the reaction [RORA protein binds to CD160 gene] (PMID 28238834)
- the compound promotes the reaction [RORA protein binds to CD164 gene] (PMID 28238834)
- the compound promotes the reaction [RORA protein binds to CD164L2 gene] (PMID 28238834)
- the compound promotes the reaction [RORA protein binds to CD180 gene] (PMID 28238834)
- the compound promotes the reaction [RORA protein binds to CD19 gene] (PMID 28238834)
- the compound promotes the reaction [RORA protein binds to CD1A gene] (PMID 28238834)
- the compound promotes the reaction [RORA protein binds to CD1C gene] (PMID 28238834)
- the compound promotes the reaction [RORA protein binds to CD1D gene] (PMID 28238834)
- the compound promotes the reaction [RORA protein binds to CD200 gene] (PMID 28238834)
- the compound promotes the reaction [RORA protein binds to CD200R1 gene] (PMID 28238834)
- the compound promotes the reaction [RORA protein binds to CD207 gene] (PMID 28238834)
- the compound promotes the reaction [RORA protein binds to CD209 gene] (PMID 28238834)
- the compound promotes the reaction [RORA protein binds to CD22 gene] (PMID 28238834)
- the compound promotes the reaction [RORA protein binds to CD226 gene] (PMID 28238834)
- the compound promotes the reaction [RORA protein binds to CD24 gene] (PMID 28238834)
- the compound promotes the reaction [RORA protein binds to CD244 gene] (PMID 28238834)
- the compound promotes the reaction [RORA protein binds to CD247 gene] (PMID 28238834)
- the compound promotes the reaction [RORA protein binds to CD248 gene] (PMID 28238834)
- the compound promotes the reaction [RORA protein binds to CD27 gene] (PMID 28238834)
- the compound promotes the reaction [RORA protein binds to CD274 gene] (PMID 28238834)
- the compound promotes the reaction [RORA protein binds to CD300C gene] (PMID 28238834)
- the compound promotes the reaction [RORA protein binds to CD302 gene] (PMID 28238834)
- the compound promotes the reaction [RORA protein binds to CD34 gene] (PMID 28238834)
- the compound promotes the reaction [RORA protein binds to CD38 gene] (PMID 28238834)
- the compound promotes the reaction [RORA protein binds to CD3D gene] (PMID 28238834)
- the compound promotes the reaction [RORA protein binds to CD3G gene] (PMID 28238834)
- the compound promotes the reaction [RORA protein binds to CD40 gene] (PMID 28238834)
- the compound promotes the reaction [RORA protein binds to CD46 gene] (PMID 28238834)
- the compound promotes the reaction [RORA protein binds to CD47 gene] (PMID 28238834)
- the compound promotes the reaction [RORA protein binds to CD48 gene] (PMID 28238834)
- the compound promotes the reaction [RORA protein binds to CD53 gene] (PMID 28238834)
- the compound promotes the reaction [RORA protein binds to CD59 gene] (PMID 28238834)
- the compound promotes the reaction [RORA protein binds to CD5L gene] (PMID 28238834)
- the compound promotes the reaction [RORA protein binds to CD74 gene] (PMID 28238834)
- the compound promotes the reaction [RORA protein binds to CD79A gene] (PMID 28238834)
- the compound promotes the reaction [RORA protein binds to CD86 gene] (PMID 28238834)
- the compound promotes the reaction [RORA protein binds to CD96 gene] (PMID 28238834)
- the compound promotes the reaction [RORA protein binds to CD99 gene] (PMID 28238834)
- the compound promotes the reaction [RORA protein binds to CD99L2 gene] (PMID 28238834)
- the compound promotes the reaction [RORA protein binds to CDC14A gene] (PMID 28238834)
- the compound promotes the reaction [RORA protein binds to CDC14C gene] (PMID 28238834)
- the compound promotes the reaction [RORA protein binds to CDC20 gene] (PMID 28238834)
- the compound promotes the reaction [RORA protein binds to CDC23 gene] (PMID 28238834)
- the compound promotes the reaction [RORA protein binds to CDC25B gene] (PMID 28238834)
- the compound promotes the reaction [RORA protein binds to CDC25C gene] (PMID 28238834)
- the compound promotes the reaction [RORA protein binds to CDC26 gene] (PMID 28238834)
- the compound promotes the reaction [RORA protein binds to CDC27 gene] (PMID 28238834)
- the compound promotes the reaction [RORA protein binds to CDC42 gene] (PMID 28238834)
- the compound promotes the reaction [RORA protein binds to CDC42BPA gene] (PMID 28238834)
- the compound promotes the reaction [RORA protein binds to CDC42SE2 gene] (PMID 28238834)
- the compound promotes the reaction [RORA protein binds to CDC6 gene] (PMID 28238834)
- the compound promotes the reaction [RORA protein binds to CDC7 gene] (PMID 28238834)
- the compound promotes the reaction [RORA protein binds to CDC73 gene] (PMID 28238834)
- the compound promotes the reaction [RORA protein binds to CDCA2 gene] (PMID 28238834)
- the compound promotes the reaction [RORA protein binds to CDCA5 gene] (PMID 28238834)
- the compound promotes the reaction [RORA protein binds to CDCA7L gene] (PMID 28238834)
- the compound promotes the reaction [RORA protein binds to CDCP2 gene] (PMID 28238834)
- the compound promotes the reaction [RORA protein binds to CDH10 gene] (PMID 28238834)
- the compound promotes the reaction [RORA protein binds to CDH11 gene] (PMID 28238834)
- the compound promotes the reaction [RORA protein binds to CDH12 gene] (PMID 28238834)
- the compound promotes the reaction [RORA protein binds to CDH13 gene] (PMID 28238834)
- the compound promotes the reaction [RORA protein binds to CDH17 gene] (PMID 28238834)
- the compound promotes the reaction [RORA protein binds to CDH19 gene] (PMID 28238834)
- the compound promotes the reaction [RORA protein binds to CDH2 gene] (PMID 28238834)
- the compound promotes the reaction [RORA protein binds to CDH22 gene] (PMID 28238834)
- the compound promotes the reaction [RORA protein binds to CDH23 gene] (PMID 28238834)
- the compound promotes the reaction [RORA protein binds to CDH26 gene] (PMID 28238834)
- the compound promotes the reaction [RORA protein binds to CDH4 gene] (PMID 28238834)
- the compound promotes the reaction [RORA protein binds to CDH6 gene] (PMID 28238834)
- the compound promotes the reaction [RORA protein binds to CDH7 gene] (PMID 28238834)
- the compound promotes the reaction [RORA protein binds to CDH8 gene] (PMID 28238834)
- the compound promotes the reaction [RORA protein binds to CDH9 gene] (PMID 28238834)
- the compound promotes the reaction [RORA protein binds to CDHR1 gene] (PMID 28238834)
- the compound promotes the reaction [RORA protein binds to CDIPT gene] (PMID 28238834)
- the compound promotes the reaction [RORA protein binds to CDK1 gene] (PMID 28238834)
- the compound promotes the reaction [RORA protein binds to CDK11A gene] (PMID 28238834)
- the compound promotes the reaction [RORA protein binds to CDK14 gene] (PMID 28238834)
- the compound promotes the reaction [RORA protein binds to CDK15 gene] (PMID 28238834)
- the compound promotes the reaction [RORA protein binds to CDK16 gene] (PMID 28238834)
- the compound promotes the reaction [RORA protein binds to CDK18 gene] (PMID 28238834)
- the compound promotes the reaction [RORA protein binds to CDK2AP2 gene] (PMID 28238834)
- the compound promotes the reaction [RORA protein binds to CDK3 gene] (PMID 28238834)
- the compound promotes the reaction [RORA protein binds to CDK4 gene] (PMID 28238834)
- the compound promotes the reaction [RORA protein binds to CDK5R1 gene] (PMID 28238834)
- the compound promotes the reaction [RORA protein binds to CDK5R2 gene] (PMID 28238834)
- the compound promotes the reaction [RORA protein binds to CDK5RAP2 gene] (PMID 28238834)
- the compound promotes the reaction [RORA protein binds to CDK6 gene] (PMID 28238834)
- the compound promotes the reaction [RORA protein binds to CDK7 gene] (PMID 28238834)
- the compound promotes the reaction [RORA protein binds to CDK8 gene] (PMID 28238834)
- the compound promotes the reaction [RORA protein binds to CDKL4 gene] (PMID 28238834)
- the compound promotes the reaction [RORA protein binds to CDKN1A gene] (PMID 28238834)
- the compound promotes the reaction [RORA protein binds to CDKN2D gene] (PMID 28238834)
- the compound promotes the reaction [RORA protein binds to CDO1 gene] (PMID 28238834)
- the compound promotes the reaction [RORA protein binds to CDON gene] (PMID 28238834)
- the compound promotes the reaction [RORA protein binds to CDR1 gene] (PMID 28238834)
- the compound promotes the reaction [RORA protein binds to CDRT1 gene] (PMID 28238834)
- the compound promotes the reaction [RORA protein binds to CDRT15 gene] (PMID 28238834)
- the compound promotes the reaction [RORA protein binds to CDS1 gene] (PMID 28238834)
- the compound promotes the reaction [RORA protein binds to CDSN gene] (PMID 28238834)
- the compound promotes the reaction [RORA protein binds to CDV3 gene] (PMID 28238834)
- the compound promotes the reaction [RORA protein binds to CDX2 gene] (PMID 28238834)
- the compound promotes the reaction [RORA protein binds to CDX4 gene] (PMID 28238834)
- the compound promotes the reaction [RORA protein binds to CDY1 gene] (PMID 28238834)
- the compound promotes the reaction [RORA protein binds to CDY1B gene] (PMID 28238834)
- the compound promotes the reaction [RORA protein binds to CDY2A gene] (PMID 28238834)
- the compound promotes the reaction [RORA protein binds to CDY2B gene] (PMID 28238834)
- the compound promotes the reaction [RORA protein binds to CDYL gene] (PMID 28238834)
- the compound promotes the reaction [RORA protein binds to CDYL2 gene] (PMID 28238834)
- the compound promotes the reaction [RORA protein binds to CEACAM16 gene] (PMID 28238834)
- the compound promotes the reaction [RORA protein binds to CEACAM20 gene] (PMID 28238834)
- the compound promotes the reaction [RORA protein binds to CEACAM21 gene] (PMID 28238834)
- the compound promotes the reaction [RORA protein binds to CEACAM3 gene] (PMID 28238834)
- the compound promotes the reaction [RORA protein binds to CEACAM6 gene] (PMID 28238834)
- the compound promotes the reaction [RORA protein binds to CEBPA gene] (PMID 28238834)
- the compound promotes the reaction [RORA protein binds to CECR5 gene] (PMID 28238834)
- the compound promotes the reaction [RORA protein binds to CECR6 gene] (PMID 28238834)
- the compound promotes the reaction [RORA protein binds to CELA3A gene] (PMID 28238834)
- the compound promotes the reaction [RORA protein binds to CELF1 gene] (PMID 28238834)
- the compound promotes the reaction [RORA protein binds to CELF2 gene] (PMID 28238834)
- the compound promotes the reaction [RORA protein binds to CELF3 gene] (PMID 28238834)
- the compound promotes the reaction [RORA protein binds to CELF4 gene] (PMID 28238834)
- the compound promotes the reaction [RORA protein binds to CELP gene] (PMID 28238834)
- the compound promotes the reaction [RORA protein binds to CELSR1 gene] (PMID 28238834)
- the compound promotes the reaction [RORA protein binds to CENATAC gene] (PMID 28238834)
- the compound promotes the reaction [RORA protein binds to CENTD2 gene] (PMID 28238834)
- the compound promotes the reaction [RORA protein binds to CEP120 gene] (PMID 28238834)
- the compound promotes the reaction [RORA protein binds to CEP135 gene] (PMID 28238834)
- the compound promotes the reaction [RORA protein binds to CEP152 gene] (PMID 28238834)
- the compound promotes the reaction [RORA protein binds to CEP170P1 gene] (PMID 28238834)
- the compound promotes the reaction [RORA protein binds to CEP250 gene] (PMID 28238834)
- the compound promotes the reaction [RORA protein binds to CEP57 gene] (PMID 28238834)
- the compound promotes the reaction [RORA protein binds to CEP63 gene] (PMID 28238834)
- the compound promotes the reaction [RORA protein binds to CEP70 gene] (PMID 28238834)
- the compound promotes the reaction [RORA protein binds to CEP72 gene] (PMID 28238834)
- the compound promotes the reaction [RORA protein binds to CEP95 gene] (PMID 28238834)
- the compound promotes the reaction [RORA protein binds to CERCAM gene] (PMID 28238834)
- the compound promotes the reaction [RORA protein binds to CERKL gene] (PMID 28238834)
- the compound promotes the reaction [RORA protein binds to CERS3 gene] (PMID 28238834)
- the compound promotes the reaction [RORA protein binds to CES1 gene] (PMID 28238834)
- the compound promotes the reaction [RORA protein binds to CES1P1 gene] (PMID 28238834)
- the compound promotes the reaction [RORA protein binds to CES2 gene] (PMID 28238834)
- the compound promotes the reaction [RORA protein binds to CES5A gene] (PMID 28238834)
- the compound promotes the reaction [RORA protein binds to CETN1 gene] (PMID 28238834)
- the compound promotes the reaction [RORA protein binds to CETN3 gene] (PMID 28238834)
- the compound promotes the reaction [RORA protein binds to CFAP100 gene] (PMID 28238834)
- the compound promotes the reaction [RORA protein binds to CFAP184 gene] (PMID 28238834)
- the compound promotes the reaction [RORA protein binds to CFAP263 gene] (PMID 28238834)
- the compound promotes the reaction [RORA protein binds to CFAP52 gene] (PMID 28238834)
- the compound promotes the reaction [RORA protein binds to CFAP53 gene] (PMID 28238834)
- the compound promotes the reaction [RORA protein binds to CFAP57 gene] (PMID 28238834)
- the compound promotes the reaction [RORA protein binds to CFC1 gene] (PMID 28238834)
- the compound promotes the reaction [RORA protein binds to CFDP1 gene] (PMID 28238834)
- the compound promotes the reaction [RORA protein binds to CFHR1 gene] (PMID 28238834)
- the compound promotes the reaction [RORA protein binds to CFHR2 gene] (PMID 28238834)
- the compound promotes the reaction [RORA protein binds to CFHR4 gene] (PMID 28238834)
- the compound promotes the reaction [RORA protein binds to CFL1 gene] (PMID 28238834)
- the compound promotes the reaction [RORA protein binds to CFL2 gene] (PMID 28238834)
- the compound promotes the reaction [RORA protein binds to CGB1 gene] (PMID 28238834)
- the compound promotes the reaction [RORA protein binds to CGB2 gene] (PMID 28238834)
- the compound promotes the reaction [RORA protein binds to CGNL1 gene] (PMID 28238834)
- the compound promotes the reaction [RORA protein binds to CGRRF1 gene] (PMID 28238834)
- the compound promotes the reaction [RORA protein binds to CH25H gene] (PMID 28238834)
- the compound promotes the reaction [RORA protein binds to CHAF1A gene] (PMID 28238834)
- the compound promotes the reaction [RORA protein binds to CHAT gene] (PMID 28238834)
- the compound promotes the reaction [RORA protein binds to CHCHD6 gene] (PMID 28238834)
- the compound promotes the reaction [RORA protein binds to CHCHD7 gene] (PMID 28238834)
- the compound promotes the reaction [RORA protein binds to CHD1L gene] (PMID 28238834)
- the compound promotes the reaction [RORA protein binds to CHD3 gene] (PMID 28238834)
- the compound promotes the reaction [RORA protein binds to CHD6 gene] (PMID 28238834)
- the compound promotes the reaction [RORA protein binds to CHD7 gene] (PMID 28238834)
- the compound promotes the reaction [RORA protein binds to CHD9 gene] (PMID 28238834)
- the compound promotes the reaction [RORA protein binds to CHDH gene] (PMID 28238834)
- the compound promotes the reaction [RORA protein binds to CHEK2 gene] (PMID 28238834)
- the compound promotes the reaction [RORA protein binds to CHGA gene] (PMID 28238834)
- the compound promotes the reaction [RORA protein binds to CHGB gene] (PMID 28238834)
- the compound promotes the reaction [RORA protein binds to CHI3L1 gene] (PMID 28238834)
- the compound promotes the reaction [RORA protein binds to CHI3L2 gene] (PMID 28238834)
- the compound promotes the reaction [RORA protein binds to CHIA gene] (PMID 28238834)
- the compound promotes the reaction [RORA protein binds to CHIC1 gene] (PMID 28238834)
- the compound promotes the reaction [RORA protein binds to CHM gene] (PMID 28238834)
- the compound promotes the reaction [RORA protein binds to CHML gene] (PMID 28238834)
- the compound promotes the reaction [RORA protein binds to CHMP2B gene] (PMID 28238834)
- the compound promotes the reaction [RORA protein binds to CHMP4A gene] (PMID 28238834)

Compound: CGP 52608 (MeSH C092451)
